Pathway: 1,6-anhydro-N-acetylmuramate degradation
Organism: Photorhabdus laumondii subsp. laumondii (strain DSM 15139 / CIP 105565 / TT01) (Photorhabdus luminescens subsp. laumondii)

Class: Amino-sugar metabolism

Member: Anhydro-N-acetylmuramic acid kinase, gene anmK (plu2598), UniProt Q7N3W4, EC 2.7.1.170
  1,6-anhydro-N-acetyl-beta-muramate + ATP + H2O = N-acetyl-D-muramate 6-phosphate + ADP + H(+) [RHEA:24952]
  Function: Catalyzes the specific phosphorylation of 1,6-anhydro-N-acetylmuramic acid (anhMurNAc) with the simultaneous cleavage of the 1,6-anhydro ring, generating MurNAc-6-P. Is required for the utilization of anhMurNAc either imported from the medium or derived from its own cell wall murein, and thus plays a role in cell wall recycling.
  Evidence for the pathway: by sequence model
Member: N-acetylmuramic acid 6-phosphate etherase, gene murQ (plu0403), UniProt Q7N9D8, EC 4.2.1.126
  N-acetyl-D-muramate 6-phosphate + H2O = N-acetyl-D-glucosamine 6-phosphate + (R)-lactate [RHEA:26410]
  Evidence for the pathway: by sequence model
